Phytochemicals
Homo sapiens, Comparative Toxicogenomics Database, MeSH D064209

Phytochemicals results in decreased expression of protein:
- ATF6, DDIT3, EIF2AK3, ERN1, HSPA5, NFKB1, RELA (PMID 22685690)

Phytochemicals results in decreased phosphorylation of protein:
- AKT1, GSK3B (PMID 22685690)

Phytochemicals results in increased expression of protein:
- CTNNB1 (PMID 22685690)
- TNFSF8 (PMID 9363866)

Phytochemicals results in increased expression of protein modified form:
- CASP3 (PMID 25305377)

Phytochemicals analog results in increased expression of protein:
- CDH1 (PMID 25980589)

Phytochemicals results in increased cleavage of protein:
- PARP1 (PMID 22685690)

Phytochemicals results in increased phosphorylation of protein:
- TP53 (PMID 25305377)

Phytochemicals analog results in decreased expression of protein:
- VIM (PMID 25980589)

Interactions in context:
- 4-(4-fluorophenyl)-2-(4-hydroxyphenyl)-5-(4-pyridyl)imidazole inhibits the reaction [Phytochemicals results in increased expression of CASP3 protein modified form] (PMID 25305377)
- pyrazolanthrone inhibits the reaction [Phytochemicals results in increased expression of CASP3 protein modified form] (PMID 25305377)
- Phytochemicals inhibits the reaction [bisphenol A affects the activity of CAT protein] (PMID 18246544)
- Phytochemicals analog inhibits the reaction [sphingosine 1-phosphate results in increased expression of GNAQ protein] (PMID 25980589)
- Phytochemicals inhibits the reaction [bisphenol A results in increased expression of HEXB protein] (PMID 20499049)
- Phytochemicals inhibits the reaction [Oxygen deficiency results in increased expression of HIF1A mRNA] (PMID 26054451)
- Phytochemicals inhibits the reaction [bisphenol A results in increased expression of IL6 mRNA] (PMID 20499049)
- Phytochemicals inhibits the reaction [bisphenol A results in increased phosphorylation of MAPK1 protein] (PMID 18246544)
- Phytochemicals inhibits the reaction [bisphenol A results in increased phosphorylation of MAPK3 protein] (PMID 18246544)
- Phytochemicals analog inhibits the reaction [sphingosine 1-phosphate results in increased expression of MMP9 mRNA] (PMID 25980589)
- Phytochemicals analog inhibits the reaction [sphingosine 1-phosphate results in increased expression of MMP9 protein] (PMID 25980589)
- Phytochemicals inhibits the reaction [bisphenol A affects the localization of [RELA protein binds to NFKB1 protein]] (PMID 20499049)
- Phytochemicals inhibits the reaction [bisphenol A results in increased expression of NFKB1 protein] (PMID 20499049)
- Phytochemicals inhibits the reaction [bisphenol A results in increased expression of PCNA] (PMID 18246544)
- Phytochemicals analog inhibits the reaction [sphingosine 1-phosphate results in increased expression of PLCB4 protein] (PMID 25980589)
- Phytochemicals analog inhibits the reaction [sphingosine 1-phosphate results in increased expression of S1PR3 protein] (PMID 25980589)
- Phytochemicals inhibits the reaction [bisphenol A results in increased expression of TNF mRNA] (PMID 20499049)
- Acetylcysteine inhibits the reaction [Phytochemicals results in increased phosphorylation of TP53 protein] (PMID 25305377)

Effects on cell and tissue processes:
- Phytochemicals results in increased apoptotic process, in Jurkat Cells (PMID 22685690)
- Phytochemicals inhibits the reaction [bisphenol A affects calcium ion homeostasis], in Mast Cells, Cell Line (PMID 20499049)
- Phytochemicals results in decreased cell chemotaxis, in Hep G2 Cells (PMID 26054451)
- Phytochemicals inhibits the reaction [bisphenol A affects cell population proliferation], in Cervix Uteri, Cell Line (PMID 18246544)
- Phytochemicals results in decreased cell population proliferation, in Jurkat Cells (PMID 22685690)
- Phytochemicals inhibits the reaction [bisphenol A affects glutathione peroxidase activity], in Cervix Uteri, Cell Line (PMID 18246544)
- Phytochemicals results in increased negative regulation of mitotic cell cycle, in Jurkat Cells (PMID 22685690)
- Phytochemicals inhibits the reaction [bisphenol A results in increased nitric oxide biosynthetic process], in Cervix Uteri, Cell Line (PMID 18246544)
- Acetylcysteine inhibits the reaction [Phytochemicals results in increased positive regulation of apoptotic process], in HeLa Cells (PMID 25305377)
- Phytochemicals results in increased positive regulation of apoptotic process, in HeLa Cells (PMID 25305377)
- Phytochemicals results in increased positive regulation of autophagy, in HeLa Cells (PMID 25305377)
- 2-(4-morpholinyl)-8-phenyl-4H-1-benzopyran-4-one promotes the reaction [Phytochemicals results in increased positive regulation of cell death], in HeLa Cells (PMID 25305377)
- 3-methyladenine inhibits the reaction [Phytochemicals results in increased positive regulation of cell death], in HeLa Cells (PMID 25305377)
- 4-(4-fluorophenyl)-2-(4-hydroxyphenyl)-5-(4-pyridyl)imidazole inhibits the reaction [Phytochemicals results in increased positive regulation of cell death], in HeLa Cells (PMID 25305377)
- Phytochemicals results in increased positive regulation of cell death, in HeLa Cells, Subcutaneous Tissue (PMID 25305377)
- Phytochemicals results in increased positive regulation of cell death, in HeLa Cells, Peritoneal Cavity (PMID 25305377)
- pyrazolanthrone inhibits the reaction [Phytochemicals results in increased positive regulation of cell death], in HeLa Cells (PMID 25305377)
- Phytochemicals results in decreased positive regulation of cell migration, in Hep G2 Cells (PMID 26054451)
- Phytochemicals results in decreased positive regulation of cell population proliferation, in Hep G2 Cells (PMID 26054451)
- Phytochemicals analog inhibits the reaction [sphingosine 1-phosphate results in increased positive regulation of ERK1 and ERK2 cascade], in Mammary Glands, Human, Cell Line, Tumor (PMID 25980589)
- Acetylcysteine inhibits the reaction [Phytochemicals results in increased positive regulation of JNK cascade], in HeLa Cells (PMID 25305377)
- Phytochemicals results in increased positive regulation of JNK cascade, in HeLa Cells (PMID 25305377)
- Phytochemicals results in increased positive regulation of JNK cascade, in HeLa Cells, Subcutaneous Tissue (PMID 25305377)
- Phytochemicals results in increased positive regulation of JNK cascade, in HeLa Cells, Peritoneal Cavity (PMID 25305377)
- Phytochemicals results in decreased positive regulation of mitochondrial membrane potential, in HeLa Cells (PMID 25305377)
- Acetylcysteine inhibits the reaction [Phytochemicals results in increased positive regulation of p38MAPK cascade], in HeLa Cells (PMID 25305377)
- Phytochemicals analog inhibits the reaction [sphingosine 1-phosphate results in increased positive regulation of p38MAPK cascade], in Mammary Glands, Human, Cell Line, Tumor (PMID 25980589)
- Phytochemicals results in increased positive regulation of p38MAPK cascade, in HeLa Cells (PMID 25305377)
- Acetylcysteine inhibits the reaction [Phytochemicals results in decreased positive regulation of protein kinase B signaling], in HeLa Cells (PMID 25305377)
- Phytochemicals analog inhibits the reaction [sphingosine 1-phosphate results in increased positive regulation of protein kinase B signaling], in Mammary Glands, Human, Cell Line, Tumor (PMID 25980589)
- Phytochemicals results in decreased positive regulation of protein kinase B signaling, in HeLa Cells (PMID 25305377)
- Phytochemicals results in increased positive regulation of reactive oxygen species biosynthetic process, in HeLa Cells (PMID 25305377)
- Phytochemicals results in increased positive regulation of T cell activation, in Blood, Lymphocytes (PMID 9363866)
- Phytochemicals results in decreased reactive oxygen species biosynthetic process, in Jurkat Cells (PMID 22685690)
- Phytochemicals inhibits the reaction [bisphenol A results in increased reactive oxygen species metabolic process], in Cervix Uteri, Cell Line (PMID 18246544)
- Phytochemicals affects the reaction [Platinum Compounds affects regulation of apoptotic process], in Ovary, Cell Line, Tumor (PMID 24403514)
